Relations of Homo sapiens NINJ2 in Comparative Toxicogenomics Database, through Pathway Commons

NINJ2 is affected by Arsenic [PMID 25304211]; Arsenic Trioxide [PMID 26705709]; Resveratrol [PMID 23557933]; aflatoxin B1 [PMID 21641981]; all-trans-retinoic acid [PMID 33167477]; benzo[a]pyrene [PMID 27901495, 30157460, 32234424]; bisphenol A [PMID 31601247]; cyclosporin A [PMID 27989131]; diuron [PMID 35967413]; ethyl methanesulfonate [PMID 23649840]; fulvestrant [PMID 31601247]; methyl methanesulfonate [PMID 23649840]; paracetamol [PMID 21420995]; quercetin [PMID 21632981]; temozolomide [PMID 31758290]; testosterone [PMID 21475673]; urethane [PMID 28818685]; valproic acid [PMID 23179753, 23665938, 29154799]; zoledronic acid [PMID 24714768].